Cellulose degradation in Aspergillus terreus (strain NIH 2624 / FGSC A1156)

Class: Glycan metabolism

Member: Probable beta-glucosidase A, gene bglA, UniProt Q0CTD7, EC 3.2.1.21
  Hydrolysis of terminal, non-reducing beta-D-glucosyl residues with release of beta-D-glucose.
  Location: Secreted
Member: Probable beta-glucosidase F, gene bglF, UniProt Q0CI67, EC 3.2.1.21
  Hydrolysis of terminal, non-reducing beta-D-glucosyl residues with release of beta-D-glucose.
  Location: Secreted
Member: Probable beta-glucosidase G, gene bglG, UniProt Q0CUC1, EC 3.2.1.21
  Hydrolysis of terminal, non-reducing beta-D-glucosyl residues with release of beta-D-glucose.
  Location: Secreted
  Function: Beta-glucosidases are one of a number of cellulolytic enzymes involved in the degradation of cellulosic biomass. Catalyzes the last step releasing glucose from the inhibitory cellobiose (By similarity).
Member: Probable beta-glucosidase I, gene bglI, UniProt Q0CAF5, EC 3.2.1.21
  Hydrolysis of terminal, non-reducing beta-D-glucosyl residues with release of beta-D-glucose.
  Location: Secreted
  Function: Beta-glucosidases are one of a number of cellulolytic enzymes involved in the degradation of cellulosic biomass. Catalyzes the last step releasing glucose from the inhibitory cellobiose (By similarity).
Member: Probable beta-glucosidase L, gene bglL, UniProt Q0CEF3, EC 3.2.1.21
  Hydrolysis of terminal, non-reducing beta-D-glucosyl residues with release of beta-D-glucose.
  Location: Secreted
Member: Probable beta-glucosidase M, gene bglM, UniProt Q0C7L4, EC 3.2.1.21
  Hydrolysis of terminal, non-reducing beta-D-glucosyl residues with release of beta-D-glucose.
  Location: Secreted
  Function: Beta-glucosidases are one of a number of cellulolytic enzymes involved in the degradation of cellulosic biomass. Catalyzes the last step releasing glucose from the inhibitory cellobiose (By similarity).
Member: Probable beta-glucosidase btgE, gene btgE, UniProt Q0CEX9, EC 3.2.1.21
  Hydrolysis of terminal, non-reducing beta-D-glucosyl residues with release of beta-D-glucose.
  Location: Secreted, cell wall
